# Normal liver
Organism: Homo sapiens
Source: UniProt tissue, tissue

Members (6):
ADGRG4, FAP, FRK, GOLM1, MRM3, PIM2